Crosstalk of Epigenetic and Metabolic Signaling Underpinning Glioblastoma Pathogenesis
Crosstalk of Epigenetic and Metabolic Signaling Underpinning Glioblastoma Pathogenesis. Mariam Markouli, et al. Cancers (Basel). 2022 Jun;14(11):2655. PMC9179868, F1

Crosstalk of epigenetic changes with glycolysis and lipid metabolism in GB. CpG promoter hypomethylation increases CAV-1 expression, stimulating GLUT3 transcription. Moreover, HK2 promoter hypomethylation and PKM hypomethylation promote aerobic glycolysis. Additional glycolytic gene promoters in mesenchymal subtype GBs, including ENO1, GLAM, HK3, GAPDH, and LDHA, are further upregulated by hypomethylation. Elevated histone mark H3K27me3 expression on the EAF2 promoter favor its transcription and a shift towards glycolysis. Histone deacetylation has been involved in the elevation of c-myc expression, which interacts with miR-let-7a, PKM2, and hnRNPA1 to ensure PKM2 upregulation. MiR-let-7a and miR-34c inhibit PKM2 and c-myc signaling. TP53TG1 lncRNA increases GRP78 and IDH1 expression. MiRNAs can downregulate GLUT3 and inhibit glycolysis at various levels (HK1/2/3 and PKM2) as well as the PI3K/Akt pathway. Diffuse midline gliomas with H3K27M mutation, exhibit upregulation of glycolysis and the TCA cycle. In addition, OXPHOS is increased, and lipid metabolism is shifted towards cholesterol synthesis. This is achieved by a network of molecules including EGFR, which upregulates miR-29 that then increases SREBP-1 and SCAP.

Automatic matches of the figure's words to Homo sapiens gene names (unchecked): HK1, EGFR, LDHA, HK2, GAPDH, PKM, CAV1, HK3, DERL3, TP53TG1, EAF2, KEAP1, SCAP
